# Lrpap1
Organism: Mus musculus
Protein name: Alpha-2-macroglobulin receptor-associated protein

Receptors in cell-cell communication lists:
1. Ldlr (Low-density lipoprotein receptor): listed by Cain 2020, ConnectomeDB2025, LIANA mouse consensus, NicheNet v1, OmniPath ligrecextra, Skelly 2018; inferred from the human pair; predicted; PMID 7822276, 20030366, 16630895, 33961781
2. Lrp2 (Low-density lipoprotein receptor-related protein 2): listed by Baccin 2020, Cain 2020, ConnectomeDB2025, LIANA mouse consensus, NicheNet v1, Skelly 2018; inferred from the human pair; predicted; membrane ligand; curators' verdict: not expressed; PMID 7512726
3. Lrp1 (Prolow-density lipoprotein receptor-related protein 1): listed by Cain 2020, ConnectomeDB2025, LIANA mouse consensus, NicheNet v1, Skelly 2018; inferred from the human pair; PMID 1374383, 1718973
4. Lrp8 (Low-density lipoprotein receptor-related protein 8): listed by Cain 2020, LIANA mouse consensus, NicheNet v1, OmniPath ligrecextra, Skelly 2018; predicted; PMID 12899622, 33961781, 10231386, 20223215, 10571241, 16101684
5. Sorl1 (Sortilin-related receptor): listed by Cain 2020, LIANA mouse consensus, NicheNet v1, OmniPath ligrecextra, Skelly 2018; predicted; PMID 11557679, 8940146, 33961781, 26858303, 17326667, 11294867
6. Sort1 (Sortilin): listed by Cain 2020, LIANA mouse consensus, NicheNet v1, OmniPath ligrecextra, Skelly 2018; predicted; PMID 19122660, 9013611, 20584990, 10085125, 18687776, 9927419
7. Vldlr (Very low-density lipoprotein receptor): listed by Cain 2020, LIANA mouse consensus, NicheNet v1, OmniPath ligrecextra, Skelly 2018; predicted; inhibition; PMID 8083232, 10571241, 7592875, 20223215, 12899622, 33961781
8. A0A0R4J0I9: listed by OmniPath ligrecextra; stimulation; PMID 1374383, 20030366, 10747918, 33961781, 16938309, 1718973, 14596620, 11735425, 17326667, 16101684
9. Ifnar1 (Interferon alpha/beta receptor 1): listed by ConnectomeDB2025; inferred from the human pair; PMID 37743411
10. Mtnr1b (Melatonin receptor type 1B): listed by NicheNet v1; predicted